Pathway figure: Nanostring-Based Identification of the Gene Expression Profile in Trigger Finger Samples
Paper: Nanostring-Based Identification of the Gene Expression Profile in Trigger Finger Samples. Ravindra Kolhe, et al. Healthcare (Basel). 2021 Nov;9(11):1592. PMC8619339, F3
Text mining of the figure suggests these Homo sapiens genes: POR, SOST, WAS, RYK, INVS, SUB1, APC, SKP1, RHOD, ROCK2, CBY1, SMAD3

Caption: Pathview analysis done by NanoString nSolver software showing a comprehensive pathway roadmap for differentially expressed genes within WNT signaling pathways. Elements overexpressed are shown in gold, elements underexpressed are shown in blue, and elements with unchanged expression are shown in gray.
